Comparison of known mitophagy pathways (Reticulocytes, PINK1/Parkin, and Fertilized oocyte) in four major steps
Parkin- and PINK1-Dependent Mitophagy in Neurons: Will the Real Pathway Please Stand Up?. Karl Grenier, et al. Front Neurol. 2013;4:100. PMC3715719, F1

Comparison of known mitophagy pathways (Reticulocytes, PINK1/Parkin, and Fertilized oocyte) in four major steps. (1) Upstream signaling or mitochondrial damage activates mitophagy pathways. (2) The initial mitochondrial signaling or mitochondrial damage converges at a flagship protein, which amplifies the signal. (3) Mitochondria are transported to isolation membrane-rich sites and marked for either proteasomal or autophagic degradation. (4) Mitochondria are enveloped by isolation membranes and delivered to autophagosomes. Δψ, mitochondrial membrane potential; LC3, microtubule-associated protein 1 light chain 3; LGG-1, LC3, GABARAP, and GATE16 family 1; Mfn2, mitofusin 2; mtDNA, mitochondrial DNA; NIX, NIP3-like protein X; PINK1, PTEN-induced putative kinase 1; Ub, ubiquitin; VDAC, voltage-dependent anion channel.

Candidate Homo sapiens genes, from OCR of the figure and alias matching: MFN2, PINK1, PRKN, BNIP3L, MAP1LC3A
